MNXR199344: reaction in the MetaNetX namespace

Reaction: FADH2 + 2 H(+) + 2,2-dimethyl-2,3-dihydro-1-benzofuran-7-ol + O2 = 3-(2-hydroxy-2-methylpropyl)cyclohexa-3,5-diene-1,2-dione + FAD + H2O
Mass and charge balanced.

The same reaction in each source database:
- MetaCyc RXN-22490: carbofuran phenol + dioxygen + FADH2 => 3-(2-hydroxy-2-methylpropyl)cyclohexa-3,5-diene-1,2-dione + H2O + FAD + H+
